BRAP protein (gene BRAP, UniProt A6H716, BMDBP02434)

Organism: Bos taurus
Type: enzyme
General function: Involved in protein binding

Associated metabolites
Zinc